lactaldehyde reductase
Rhea reaction RHEA:23872

Enzyme classification: EC 1.1.1.77, lactaldehyde reductase
Equation: (R)-propane-1,2-diol + NAD(+) = (R)-lactaldehyde + NADH + H(+)
Left side:
- (R)-propane-1,2-diol: CHEBI:28972; formula C3H8O2, charge 0; SMILES C[C@@H](O)CO
- NAD(+) [NAD(1−)]: CHEBI:57540; formula C21H26N7O14P2, charge -1; SMILES NC(=O)c1ccc[n+]([C@@H]2O[C@H](COP(=O)([O-])OP(=O)([O-])OC[C@H]3O[C@@H](n4cnc5c(N)ncnc54)[C@H](O)[C@@H]3O)[C@@H](O)[C@H]2O)c1
Right side:
- (R)-lactaldehyde: CHEBI:17167; formula C3H6O2, charge 0; SMILES C[C@@H](O)C=O
- NADH [NADH(2−)]: CHEBI:57945; formula C21H27N7O14P2, charge -2; SMILES NC(=O)C1=CN([C@@H]2O[C@H](COP(=O)([O-])OP(=O)([O-])OC[C@H]3O[C@@H](n4cnc5c(N)ncnc54)[C@H](O)[C@@H]3O)[C@@H](O)[C@H]2O)C=CC1
- H(+) [hydron]: CHEBI:15378; formula H, charge 1; SMILES [H+]
Reaction SMILES (left to right): C[C@@H](O)CO.NC(=O)C1=CC=C[N+]([C@@H]2O[C@H](COP(=O)([O-])OP(=O)([O-])OC[C@H]3O[C@@H](N4C=NC5=C4N=CN=C5N)[C@H](O)[C@@H]3O)[C@@H](O)[C@H]2O)=C1>>[H]C(=O)[C@@H](C)O.NC(=O)C1=CN([C@@H]2O[C@H](COP(=O)([O-])OP(=O)([O-])OC[C@H]3O[C@@H](N4C=NC5=C4N=CN=C5N)[C@H](O)[C@@H]3O)[C@@H](O)[C@H]2O)C=CC1.[H+]
Status: approved, chemically balanced.
Gene Ontology function: GO:0052660 R-lactaldehyde reductase activity
Cross-references: MetaCyc RXN-8641; KEGG R03080

Enzymes curated in Swiss-Prot (2 proteins, 2 organisms):
- Escherichia coli (strain K12): fucO, Lactaldehyde reductase (P0A9S1)
- Escherichia coli O157:H7: fucO, Lactaldehyde reductase (P0A9S2)

Literature: PMID:14203169
